Ortholog: Flavivirus small envelope protein M
KEGG ortholog K25999
Symbol: M

[Pathways]
* Virion - Flavivirus and Alphavirus (map03264)

[Functional classification]
* KEGG Orthology (KO) > Brite Hierarchies > Viral protein families > Viral proteins
* Viral proteins > +ssRNA viruses > Flavivirus

[References]
* Mason PW et al. Sequence of the dengue-1 virus genome in the region encoding the three structural proteins and the major nonstructural protein NS1. Virology 161:262-7 (1987) PMID:3672932
* Hsieh SC et al. Highly conserved residues in the helical domain of dengue virus type 1 precursor membrane protein are involved in assembly, precursor membrane (prM) protein cleavage, and entry. J Biol Chem 289:33149-60 (2014) doi:10.1074/jbc.M114.610428
